Recognition of DNA damage by PCNA-containing replication complex

Organism: Homo sapiens
Source: Reactome R-HSA-110314; GO: positive regulation of error-prone translesion synthesis (GO:1904333)

Damaged double strand DNA (dsDNA) cannot be successfully used as a template by replicative DNA polymerase delta (POLD) and epsilon (POLE) complexes (Hoege et al. 2002). When the replication complex composed of PCNA, RPA, RFC and POLD or POLE stalls at a DNA damage site, PCNA becomes monoubiquitinated by RAD18 bound to UBE2B (RAD6). POLD or POLE dissociate from monoubiquitinated PCNA, while Y family DNA polymerases - REV1, POLH (DNA polymerase eta), POLK (DNA polymerase kappa) and POLI (DNA polymerase iota) - bind monoubiquitinated PCNA through their ubiquitin binding and PCNA binding motifs, resulting in a polymerase switch and initiation of translesion synthesis (TLS) (Hoege et al. 2002, Friedberg et al. 2005).
References, PMID: 15916957, 12226657

Parent pathway: DNA Damage Bypass

Steps in order:

(1) Damaged dsDNA becomes damaged DNA template
Reaction: Damaged dsDNA → Damaged DNA Template
Takes place in: nucleoplasm
If a damaged double strand DNA (dsDNA) is not repaired prior to the next round of DNA replication, it provides a damaged (lesioned) DNA template that triggers mutagenic (erroneous) incorporation of nucleotides in the newly synthesized DNA strand through the process of DNA damage bypass (Friedberg et al. 2001).
Where:
  Damaged dsDNA = any of AP-dsDNA, TT-CPD-dsDNA, Tg-dsDNA,OGUA-dsDNA,BPDE-G-dsDNA, EtAD-dsDNA,Gamma-HOPdG-dsDNA
  Tg-dsDNA,OGUA-dsDNA,BPDE-G-dsDNA = any of BPDE-G-dsDNA, Tg-dsDNA, OGUA-dsDNA
  EtAD-dsDNA,Gamma-HOPdG-dsDNA = any of EtAD-dsDNA, Gamma-HOPdG-dsDNA
  Damaged DNA Template = any of AP-DNA Template, TT-CPD-DNA Template, Tg-DNA Template,OGUA-DNA Template,BPDE-G-DNA Template, EtAD-DNA Template,Gamma-HOPdG-DNA Template
  Tg-DNA Template,OGUA-DNA Template,BPDE-G-DNA Template = any of BPDE-G-DNA Template, Tg-DNA Template, OGUA-DNA Template
  EtAD-DNA Template,Gamma-HOPdG-DNA Template = any of EtAD-DNA Template, Gamma-HOPdG-DNA Template
References, PMID: 11595180
Next: step 7, step 2

(2) PCNA-containing replication complex binds damaged dsDNA
Reaction: Damaged DNA Template + Replication Complex → PCNA:POLD,POLE:RPA:RFC:Damaged DNA Template
Takes place in: nucleoplasm
The replication complex consisting of PCNA, DNA polymerase delta complex (POLD) or DNA polymerase epsilon complex (POLE), RPA and RFC complexes, encounters damaged dsDNA that cannot be used as a template by replicative DNA polymerases POLD or POLE (Hoege et al. 2002).
Where:
  Replication Complex = complex of RPA heterotrimer, PCNA homotrimer, POLD,POLE, RFC Heteropentamer
  RPA heterotrimer = complex of RPA2, RPA1, RPA3
  PCNA homotrimer = complex of 3 PCNA
  POLD,POLE = any of DNA Polymerase delta tetramer, DNA polymerase epsilon
  DNA Polymerase delta tetramer = complex of POLD2, POLD4, POLD3, POLD1
  DNA polymerase epsilon = complex of POLE2, POLE4, POLE, POLE3
  RFC Heteropentamer = complex of RFC3, RFC1, RFC5, RFC2, RFC4
  PCNA:POLD,POLE:RPA:RFC:Damaged DNA Template = complex of Damaged DNA Template, Replication Complex
References, PMID: 12226657
Next: step 3

(3) RAD18:UBE2B or RBX1:CUL4:DDB1:DTL ubiquitin ligase complex binds PCNA:POLD,POLE:RPA:RFC associated with damaged dsDNA
Reaction: RAD18:UBE2B,RBX1:CUL4:DDB1:DTL + PCNA:POLD,POLE:RPA:RFC:Damaged DNA Template → RAD18:UBE2B,RBX1:CUL4:DDB1:DTL:PCNA:POLD,POLE:RPA:RFC:Damaged DNA Template
Takes place in: nucleoplasm
The complex of RAD18, an E3 ubiquitin ligase, and UBE2B (RAD6), an E2 ubiquitin-conjugating enzyme, binds the replication complex consisting of PCNA, DNA polymerase complex delta (POLD) or DNA polymerase complex epsilon (POLE), RPA and RFC on damaged dsDNA. RAD18 simultaneously interacts with PCNA, RPA and DNA (Hoege et al. 2002, Notenboom et al. 2007, Davies et al. 2008). The ubiquitin ligase complex RBX1:CUL4:DDB1:DTL can also bind PCNA (Terai et al. 2010).
Where:
  RAD18:UBE2B,RBX1:CUL4:DDB1:DTL = any of RAD18:UBE2B, RBX1:CUL4:DDB1:DTL
  RAD18:UBE2B = complex of RAD18 homodimer, 2 UBE2B
  RAD18 homodimer = complex of 2 RAD18
  RBX1:CUL4:DDB1:DTL = complex of CUL4, DDB1, RBX1, DTL
  CUL4 = any of CUL4A, CUL4B
  RAD18:UBE2B,RBX1:CUL4:DDB1:DTL:PCNA:POLD,POLE:RPA:RFC:Damaged DNA Template = complex of RAD18:UBE2B,RBX1:CUL4:DDB1:DTL, PCNA:POLD,POLE:RPA:RFC:Damaged DNA Template
References, PMID: 17720710, 12226657, 20129063, 18342608
Next: step 4

(4) RAD18:UBE2B or RBX1:CUL4:DDB1:DTL monoubiquitinates PCNA
Reaction: RAD18:UBE2B,RBX1:CUL4:DDB1:DTL:PCNA:POLD,POLE:RPA:RFC:Damaged DNA Template + Ubiquitin → RAD18:UBE2B,RBX1:CUL4:DDB1:DTL + POLD,POLE + MonoUb:K164-PCNA:RPA:RFC:Damaged DNA Template
Takes place in: nucleoplasm
Enzyme or catalyst: RAD18:UBE2B,RBX1:CUL4:DDB1:DTL:PCNA:POLD,POLE:RPA:RFC:Damaged DNA Template, ubiquitin-protein transferase activity (active unit: RAD18:UBE2B) (EC 6.3.2.19)
The complex of RAD18, an E3 ubiquitin ligase, and UBE2B (RAD6), an E2 ubiquitin conjugating enzyme, monoubiquitinates PCNA associated with damaged DNA on lysine residue K164, using the ubiquitin residue K63 to create the covalent bond (Hoege et al. 2002). The catalytic subunit of DNA polymerase delta (POLD), POLD1, does not bind monoubiquitinated PCNA (Park et al. 2014), implying that replicative polymerases POLD and POLE (DNA polymerase epsilon complex) dissociate from PCNA monubiquitinated at K164. This is in accordance with the proposed DNA polymerase switch during translesion DNA synthesis (TLS) (Friedberg et al. 2005). DNA damage induced removal of PCNA-associated protein KIAA0101 (PAF15) through proteasome-mediated degradation facilitates switching from replicative DNA polymerases POLD and POLE to TLS polymerases (Povlsen et al. 2012).
The ubiquitin ligase complex RBX1:CUL4:DDB1:DTL can also monoubiquitinate PCNA. RBX1:CUL4:DDB1:DTL is probably responsible for the basal monoubiquitination of PCNA and may contribute to the kinetics of DNA-damage induced PCNA monoubiquitination (Terai et al. 2010).
Where:
  Ubiquitin = any of RPS27A(1-76), UBA52(1-76), UBB(1-76), UBB(77-152), UBB(153-228), UBC(1-76), UBC(77-152), UBC(153-228), UBC(229-304), UBC(305-380), UBC(381-456), UBC(457-532), UBC(533-608), UBC(609-684)
  MonoUb:K164-PCNA:RPA:RFC:Damaged DNA Template = complex of Damaged DNA Template, MonoUb:K164-PCNA:RPA:RFC
  MonoUb:K164-PCNA:RPA:RFC = complex of RPA heterotrimer, RFC Heteropentamer, MonoUb:K164-PCNA homotrimer
  MonoUb:K164-PCNA homotrimer = complex of 2 PCNA, MonoUb:K164-PCNA
  MonoUb:K164-PCNA = complex of MonoUb-K164-PCNA, Ubiquitin
  MonoUb-K164-PCNA: with ubiquitinylated lysine at 164
References, PMID: 15916957, 24768535, 12226657, 20129063, 23000965
Next: step 5
Leads on, in another pathway, to: REV1 binds AP-dsDNA (in Translesion synthesis by REV1); POLK forms a quaternary complex with REV1 and POLZ on damaged DNA template (in Translesion synthesis by POLK); Binding of Pol eta to lesioned DNA template (in Translesion Synthesis by POLH); POLI simultaneously binds REV1 and monoUb:K164-PCNA at damaged DNA (in Translesion synthesis by POLI)

(5) USP1:WDR48 binds monoUb:K164-PCNA
Reaction: MonoUb:K164-PCNA:RPA:RFC:Damaged DNA Template + USP1:UAF1 → MonoUb:K164-PCNA:RPA:RFC:USP1:UAF1:Damaged DNA Template
Takes place in: nucleoplasm
Ubiquitin protease complex composed of deubiquitinating enzyme USP1 and its accessory factor WDR48 (UAF1) binds monoubiquitinated PCNA (MonoUb:K164-PCNA) (Huang et al. 2006).
Where:
  USP1:UAF1 = complex of USP1, WDR48
  MonoUb:K164-PCNA:RPA:RFC:USP1:UAF1:Damaged DNA Template = complex of MonoUb:K164-PCNA:RPA:RFC:Damaged DNA Template, USP1:UAF1
References, PMID: 16531995
Next: step 6

(6) USP1:WDR48 deubiquitinates monoUb:K164-PCNA
Reaction: MonoUb:K164-PCNA:RPA:RFC:USP1:UAF1:Damaged DNA Template → PCNA:RPA:RFC:Damaged DNA Template + Ubiquitin + USP1:UAF1
Takes place in: nucleoplasm
Enzyme or catalyst: MonoUb:K164-PCNA:RPA:RFC:USP1:UAF1:Damaged DNA Template, cysteine-type deubiquitinase activity (active unit: USP1:UAF1) (EC 3.4.19.12)
Deubiquitinating enzyme USP1, bound to its accessory protein WDR48 (UAF1), deubiquitinates PCNA (MonoUb:K164-PCNA), thus preventing excessive activation of DNA translesion synthesis (TLS) (Huang et al. 2006).
Where:
  PCNA:RPA:RFC:Damaged DNA Template = complex of Damaged DNA Template, RPA heterotrimer, PCNA homotrimer, RFC Heteropentamer
References, PMID: 16531995

(7) USP1 autocleavage
Reaction: USP1:UAF1 → USP1(672-785) + USP1(1-671) + WDR48
Takes place in: nucleoplasm
Enzyme or catalyst: USP1:UAF1, peptidase activity (active unit: USP1) (EC 3.4)
UV radiation, through an unknown mechanism, triggers USP1 autocleavage immediately after a conserved Gly-Gly motif. The products of USP1 autocleavage are targeted for proteasome-mediated degradation, thus preventing the activity of USP1:WDR48 (USP1:UAF1) deubiquitinase complex and allowing for monoubiquitinated PCNA to accumulate and stimulate translesion DNA synthesis (TLS) (Huang et al. 2006).
References, PMID: 16531995

Members (30): CUL4A, CUL4B, DDB1, DTL, PCNA, POLD1, POLD2, POLD3, POLD4, POLE, POLE2, POLE3, POLE4, RAD18, RBX1, RFC1, RFC2, RFC3, RFC4, RFC5, RPA1, RPA2, RPA3, RPS27A, UBA52, UBB, UBC, UBE2B, USP1, WDR48